# Atp5g1, ATP synthase, H+ transporting, mitochondrial F0 complex, subunit C1 (subunit 9) (Mus musculus)

Lipid-related gene in the LIPID MAPS Proteome Database (LMP002352). Gene ID 11951. UniProt Q9CR84.

Synonyms: -
Alternate names: ATP synthase F(0) complex subunit C1, mitochondrial; ATPase protein 9; ATPase subunit c; ATP synthase proteolipid P1; ATP synthase lipid-binding protein, mitochondrial; ATP synthase, H+ transporting, mitochondrial F0 complex, subunit c (subunit 9), isoform 1
Map Location: 11 D 11
Disease: Note=This protein is the major protein stored in the storage bodies of animals or humans affected with ceroid lipofuscinosis (Batten disease).
Function: Mitochondrial membrane ATP synthase (F(1)F(0) ATP synthase or Complex V) produces ATP from ADP in the presence of a proton gradient across the membrane which is generated by electron transport complexes of the respiratory chain. F-type ATPases consist of two structural domains, F(1) - containing the extramembraneous catalytic core and F(0) - containing the membrane proton channel, linked together by a central stalk and a peripheral stalk. During catalysis, ATP synthesis in the catalytic domain of F(1) is coupled via a rotary mechanism of the central stalk subunits to proton translocation. Part of the complex F(0) domain. A homomeric c-ring of probably 10 subunits is part of the complex rotary element (By similarity). {ECO:0000250}.
Similarity: Belongs to the ATPase C chain family. {ECO:0000305}.
Subcellular Location: Mitochondrion membrane {ECO:0000250}; Multi- pass membrane protein {ECO:0000250}.
Subunit: F-type ATPases have 2 components, CF(1) - the catalytic core - and CF(0) - the membrane proton channel. CF(1) has five subunits: alpha(3), beta(3), gamma(1), delta(1), epsilon(1). CF(0) has three main subunits: a, b and c. Component of an ATP synthase complex composed of ATP5F1, ATP5G1, ATP5E, ATP5H, ATP5I, ATP5J, ATP5J2, MT-ATP6, MT-ATP8, ATP5A1, ATP5B, ATP5D, ATP5C1, ATP5O, ATP5L, USMG5 and MP68 (By similarity). {ECO:0000250}.
KEGG pathways: Alzheimer's disease; Huntington's disease; Parkinson's disease
GO function: hydrogen ion transmembrane transporter activity (IEA); lipid binding (IEA)
GO process: ATP hydrolysis coupled proton transport (IEA); ATP synthesis coupled proton transport (IEA)
GO component: integral component of membrane (IEA); mitochondrial inner membrane (IDA); mitochondrial proton-transporting ATP synthase complex (ISS); mitochondrion (IDA); proton-transporting ATP synthase complex, coupling factor F(o) (IEA)
Domains: ATPase, F0 complex, subunit C; ATPase, F0 complex, subunit C, DCCD-binding site; V-ATPase proteolipid subunit C-like domain